GEMIN2: innate immunity interactions
Curated in InnateDB. Organism: Homo sapiens.

- BMI1 interacts with GEMIN2 (physical association). coimmunoprecipitation, epithelial cell, prostate gland, PMID 24457600; affinity chromatography technology, PMID 24457600
- Complex of 4 interactors (physical association). coimmunoprecipitation, epithelial cell, cervical cancer cell line, PMID 11522829
- IKBKG interacts with GEMIN2 (physical association). protein array, PMID 20098747